Organism: Chlorobium luteolum (strain DSM 273 / BCRC 81028 / 2530) (Pelodictyon luteolum)

Member: S-adenosylmethionine:tRNA ribosyltransferase-isomerase, gene queA (Plut_0555), UniProt Q3B5E2, EC 2.4.99.17
  7-aminomethyl-7-carbaguanosine(34) in tRNA + S-adenosyl-L-methionine = epoxyqueuosine(34) in tRNA + adenine + L-methionine + 2 H(+) [RHEA:32155]
  Location: Cytoplasm
  Function: Transfers and isomerizes the ribose moiety from AdoMet to the 7-aminomethyl group of 7-deazaguanine (preQ1-tRNA) to give epoxyqueuosine (oQ-tRNA).
  Evidence for the pathway: by sequence model
Member: NADPH-dependent 7-cyano-7-deazaguanine reductase, gene queF (Plut_1627), UniProt Q3B2F0, EC 1.7.1.13
  7-aminomethyl-7-carbaguanine + 2 NADP(+) = 7-cyano-7-carbaguanine + 2 NADPH + 3 H(+) [RHEA:13409]
  Location: Cytoplasm
  Function: Catalyzes the NADPH-dependent reduction of 7-cyano-7-deazaguanine (preQ0) to 7-aminomethyl-7-deazaguanine (preQ1).
  Evidence for the pathway: by sequence model

Pathway: tRNA-queuosine biosynthesis (trna modification) in Chlorobium luteolum (strain DSM 273 / BCRC 81028 / 2530) (Pelodictyon luteolum).
